HPR1 (SGD:S000002545)
Organism: Saccharomyces cerevisiae S288C
Type: Gene Ontology causal activity model

Annotated activities:
- HPR1 has molecular adaptor activity [PMID 16908536]
- HPR1 acts in transcription-coupled nucleotide-excision repair [PMID 17537816]
- HPR1 acts in transcription elongation by RNA polymerase II [PMID 17960421]
- HPR1 acts in positive regulation of transcription by RNA polymerase I [PMID 26663077]
- HPR1 acts in mRNA 3'-end processing [PMID 18614048]
- HPR1 acts in positive regulation of transcription elongation by RNA polymerase I [PMID 26663077]
- HPR1 acts in mRNA export from nucleus [PMID 11979277]
- HPR1 acts in DNA recombination [PMID 3044923]
- HPR1 has nucleic acid binding [PMID 12093753]
Other statements:
- HPR1 (located in chromosome, telomeric region) [PMID 24084588]
- HPR1 (part of Cdc73/Paf1 complex) [PMID 9891041]
- HPR1 (part of THO complex part of transcription export complex) [PMID 11979277]
- HPR1 (part of nucleoplasmic THO complex) [PMID 11060033]